Pathway figure: Ginseng and Diabetes: The Evidences from In Vitro, Animal and Human Studies.
Paper: Ginseng and Diabetes: The Evidences from In Vitro, Animal and Human Studies. Hai-Dan Yuan, et al. J Ginseng Res. 2012 Jan;36(1):27-39. PMC3659569, Fig. 2
Automatic matches of the figure's words to Homo sapiens gene names (unchecked): MAPK10, ATF2, PPARGC1A, CREB1, FOXO1, CREB3L2, MAPK8, PCK2, CREB3, CRTC2, FAS, NR0B2, MAPK9, CREB3L1, ATF1, CREB3L3, SREBF1, CREM, PRKAB2, PRKAB1, CREB5, PRKAA1, AKT3, CREB3L4, PRKAG2, PRKAG1, PRKAA2, AKT2, AKT1, PRKAG3

Caption: Proposed model for ginsenosides to suppress hepatic gluconeogenesis and steatosis through induction of small heterodimer partner (SHP) gene expression, reduction of reactive oxygen species (ROS) production, or phosphorylation of sterol regulatory element-binding protein (SREBP)-1c via AMP-activated protein kinase (AMPK) signaling pathway. Lee et al. demonstrated that SHP decreases cAMP response element binding (CREB)-dependent induction of gluconeogenic gene expression and hepatic glucose production via disruption of CREB·CREB-regulated transcription co-activator 2 (CRTC2) complex due to direct interaction with CREB. AMPK is also known to suppress mitochondrial ROS production by oxidative stress via inducing antioxidant enzymes such as manganese superoxide dismutase, which leads to inactivation of c-Jun NH2-Terminal kinase (JNK), activation of Akt and consequently inhibition of hepatic glucose production. Recently, Li et al. also demonstrated that AMPK interacts with and directly phosphorylates SREBP, which is necessary for inhibition of proteolytic processing and transcriptional activity of SREBP-1c in response to ginsenosides. ER, endoplasmic reticulum; FAS, fatty acid synthase; PEPCK, phosphoenolpyruvate carboxykinase; PGC-1α, peroxisome proliferator-activated receptor-γ coactivator-1 α; FAS, fatty acid synthase; SCD1, stearoyl-CoA desaturase-1; FA, fatty acid; TG, triglyceride.
